# bZIP transcription factor complex, ATF7-FOSL2
Organism: Homo sapiens
Complex Portal accession: CPX-6785
Assembly: Heterodimer

Transcription factor complex which binds to a specific DNA consensus sequence to regulate transcription. The DNA recognition sequence depends on the composition of the bZIP dimer with the complex either binding to the preferred region of one of the partners or to a novel bZIP cognate site.

Properties: Dimerization is mediated by the basic leucine-zipper (bZIP) 60-80 amino acid domain, consisting of a highly conserved DNA binding basic region and a more diversified leucine zipper dimerization region. The latter domain adopts an alpha helical structure where leucine, or leucine-like, side chains line up on the same side of the helix and interact with the alpha helix of the leucine zipper of the other family member to enable dimer formation. DNA binding specificity appears to be linked to low-affinity binding sites which guide transcription factors to their cognate target sites.

Gene Ontology: DNA-binding transcription factor activity, RNA polymerase II-specific (GO:0000981); regulation of transcription by RNA polymerase II (GO:0006357); RNA polymerase II transcription regulatory region sequence-specific DNA binding (GO:0000977); RNA polymerase II transcription regulator complex (GO:0090575); nucleus (GO:0005634)

Components:
1. FOSL2 (Fos-related antigen 2, UniProt P15408), 1 copy
2. ATF7 (Cyclic AMP-dependent transcription factor ATF-7, UniProt P17544), 1 copy

Evidence: physical interaction evidence used in manual assertion (ECO:0000353); intact:EBI-10891833
References: PMID 28186491, PMID 23661758, PMID 20102225